Predicted human protein complexes, hu.MAP 2.0, confidence level 4 of 5 (1 is the highest)

Complex 06684: REXO2, ECE1, GAA
Complex 06685: ADPGK, PLTP
Complex 06686: TEKT4, PER1, CRY1, CRY2
Complex 06692: ITGB1BP1, KRIT1, HEG1, CCM2
Complex 06696: SLC39A5, ULBP1, ULBP3
Complex 06697: SIDT2, PTH1R
Complex 06698: PACSIN3, ST13
Complex 06702: DLGAP5, TUBB2B, TUBB4A, TUBB6, TUBB3, CAPS, EML6
Complex 06706: CALML3, MYO1C, TMOD2, MYO1D, LIMA1, ACTG1, TMOD3, MYO1E, MISP, MYH9, NEXN, DBN1, MYO6, SVIL, GSN
Complex 06708: PNLIPRP2, ETNK1, PNLIP
Complex 06709: SLC33A1, SIGMAR1, SLC7A1, AGPAT4, SCAMP2
Complex 06713: ZNF266, ZNF394
Complex 06717: GPATCH11, CWF19L2, SNRPE, SNRPGP15
Complex 06718: STAMBPL1, PIK3C2A, HIP1R, HIP1, GAK
Complex 06719: CCND3, ZNF2
Complex 06723: TTC23L, IQCE
Complex 06728: NDRG3, FXYD1
Complex 06729: CALCOCO2, MTPAP, BBOX1, RTF2, AZI2, TBK1
Complex 06731: CEBPZ, NOC3L, NOC2L, REXO4
Complex 06732: FBXW4, CCT4
Complex 06733: ZSCAN32, ZSCAN22, ZKSCAN2, ZNF266, ZNF394
Complex 06734: FGD4, FGD3
Complex 06735: ANKRD17, ZCCHC3, PABPC1, PAIP1, PAIP2, LARP4
Complex 06739: METTL25B, TINAG
Complex 06740: SLC44A2, OSTF1, RP2
Complex 06742: AARS1, GLRX5, FBP2, FBP1
Complex 06743: ALOX15B, KBTBD2
Complex 06746: ABHD16A, SCNN1D, TMTC3, HTR3C, WLS
Complex 06750: MSANTD4, RALBP1, REPS1, REPS2, KIFC1, SKI
Complex 06753: CASTOR1, WDR24, SEC13, SEH1L, SPDL1, NAPRT, MIOS
Complex 06755: ARC, FER
Complex 06759: HNRNPA0, DNAJC8, CALD1, TMPO
Complex 06764: DYNLRB2, ALDOC, FKBP7, ENO1, IRS1, SPR
Complex 06765: SLC25A22, SLC25A18, CCDC47, WDTC1
Complex 06767: SPECIALin_UniProt_but_no_gene, AKR1B15, XPNPEP1, MTHFD1L, AKR1E2, MTHFD1, UBE2V1, SMAP1, ADSS2, MAT2A, GMPR2, PCBD2, FKBP2, CD2AP, DSTN, CFL1, LDHB, IDH2, PDXK, CFL2, ENO1, ENO2, LDHC, GMPR, AHCY, DPP3, ADSL, LDHA, ENO3, RPE
Complex 06770: MSANTD2, BCORL1, FAM98B, PCGF6, EFL1
Complex 06772: SPATA33, ACOT2, ACOT1
Complex 06780: MPHOSPH10, KRI1, IMP4, IMP3
Complex 06784: TSPYL1, TSPYL2, TSPYL6
Complex 06785: SPMIP4, SNU13, AIFM3, NAXE, TBCC